MNXR145958: Phosphatidylglycerol transport via ABC system (n-C18:0, periplasm)

Reaction: H(+) (MNXM1) [side 1] + ADP (MNXM40333) [side 1] + distearoyl phosphatidylglycerol (MNXM737492) [side 2] + phosphate (MNXM9) [side 1] = ATP (MNXM3) [side 1] + distearoyl phosphatidylglycerol (MNXM737492) [side 1] + H2O (WATER) [side 1]
Mass and charge balanced. Transport between compartments.
Compounds:
- H(+) (MNXM1; mnx:PROTON), H, charge 1, SMILES [H+]
- ADP (MNXM40333; chebi:456216), C10H12N5O10P2, charge -3, SMILES NC1=NC=NC2=C1N=CN2[C@@H]1O[C@H](COP(=O)([O-])OP(=O)([O-])[O-])[C@@H](O)[C@H]1O
- distearoyl phosphatidylglycerol (MNXM737492; chebi:61056), C42H83O10P, charge 0, SMILES CCCCCCCCCCCCCCCCCC(=O)OCC(COP(=O)(O)OCC(O)CO)OC(=O)CCCCCCCCCCCCCCCCC
- phosphate (MNXM9; chebi:43474), HO4P, charge -2, SMILES [H]OP(=O)([O-])[O-]
- ATP (MNXM3; chebi:30616), C10H12N5O13P3, charge -4, SMILES NC1=NC=NC2=C1N=CN2[C@@H]1O[C@H](COP(=O)([O-])OP(=O)([O-])OP(=O)([O-])[O-])[C@@H](O)[C@H]1O
- H2O (WATER; mnx:WATER), H2O, charge 0, SMILES [H]O[H]

The same reaction in each source database:
- BiGG PG180abcpp (Phosphatidylglycerol transport via ABC system (n-C18:0, periplasm)): ADP C10H12N5O10P2 [cytosol] + H+ [cytosol] + Phosphate [cytosol] + Phosphatidylglycerol (dioctadecanoyl, n-C18:0) [periplasm] = ATP C10H12N5O13P3 [cytosol] + H2O H2O [cytosol] + Phosphatidylglycerol (dioctadecanoyl, n-C18:0) [cytosol]
